RHEA:71971: 3-hydroxyglutarate(out) + 3 Na(+)(out) = 3-hydroxyglutarate(in) + 3 Na(+)(in)

Left side:
- 3-hydroxyglutarate [3-hydroxyglutarate(2−)] (outside): CHEBI:191379; formula C5H6O5, charge -2; SMILES O=C([O-])CC(O)CC(=O)[O-]
- 3 x Na(+) [sodium(1+)] (outside): CHEBI:29101; formula Na, charge 1; SMILES [Na+]
Right side:
- 3-hydroxyglutarate [3-hydroxyglutarate(2−)] (inside): CHEBI:191379; formula C5H6O5, charge -2; SMILES O=C([O-])CC(O)CC(=O)[O-]
- 3 x Na(+) [sodium(1+)] (inside): CHEBI:29101; formula Na, charge 1; SMILES [Na+]
Reaction SMILES (left to right): O=C([O-])CC(O)CC(=O)[O-].[Na+].[Na+].[Na+]>>O=C([O-])CC(O)CC(=O)[O-].[Na+].[Na+].[Na+]
Status: approved, transport across a membrane, chemically balanced.

Literature: PMID:17356845, PMID:18365245
